# Bemiparin Action Pathway (SMP0126156, PW127738)

Organism: Homo sapiens
Category: Drug Action

## Description
Bemiparin is a heparin characterized by its ultra-low molecular weight (LMWH) due to the molecular mass having a low mean of 3600 daltons. Bemiparin has a lower anti-thrombin activity than traditional LMWH. The mechanism of action of the antithrombotic acts mainly on factor Xa to prevent thromboembolism following surgery. Factor Xa is necessary for the formation of a thrombus, it acts to increase coagulation by converting prothrombin to thrombin. Administered through subcutaneous injections, it is rapidly absorbed with a half-life of 5-6 hours. It is excreted through hepatic and renal routes, elimination of the drug is impaired if there are issues with the renal or hepatic systems. Some precautions is that Bemiparin may suppress the adrenal secretion of aldosterone and lead to elevated potassium.

## Proteins
Antithrombin-III (SERPINC1, P01008); Coagulation factor X (F10, P00742); Prothrombin (F2, P00734); Fibrinogen alpha chain (FGA, P02671); Fibrinogen beta chain (FGB, P02675); Fibrinogen gamma chain (FGG, P02679)

## Compounds and other labels in the diagram
Calcium; Inhibition

## References
PMID 14524738, PMID 12943485, PMID 21458847, PMID 6688357, PMID 2990550, PMID 14702039, PMID 6298709, PMID 6572945, PMID 8476848, PMID 1902434, PMID 3768336, PMID 15489334